Proposed mechanistic pathway for etherification
Facile synthesis of symmetrical bis(benzhydryl)ethers using p-toluenesulfonyl chloride under solvent-free conditions. Goutam Brahmachari, et al. Org Med Chem Lett. 2013;3:1-1. PMC3637510, SF2
